Relations of Homo sapiens CBLC in Comparative Toxicogenomics Database, through Pathway Commons
Gene-to-gene relations here were derived automatically, often by joining two papers through a shared chemical. They need not mean that one gene acts on the other.

CBLC has its expression controlled by NOG [PMID 27188386]; TGFB1 [PMID 30165855].
CBLC is affected by 17beta-estradiol [PMID 30165855]; aflatoxin B1 [PMID 27153756]; benzo[a]pyrene [PMID 27901495]; benzo[e]pyrene [PMID 30157460]; bisphenol A [PMID 25181051, 30816183, 31715268, 32528016]; caffeine [PMID 35688186]; dorsomorphin [PMID 27188386]; entinostat [PMID 26272509, 27188386]; methapyrilene [PMID 30157460]; panobinostat [PMID 26272509, 27188386]; paracetamol [PMID 26690555]; progesterone [PMID 21540246]; sodium arsenite [PMID 24570342]; valproic acid [PMID 24383497].